Organism: Homo sapiens

Regulation collected from pathway and interaction resources:
1. PRKCA (Protein kinase C alpha type) acts on [this gene product] [HPRD, PhosphoPoint; PMID 10194441]
2. AR (Androgen receptor) regulates transcription of [this gene product] [HTRIdb; PMID 20610535]
3. TAL1 (T-cell acute lymphocytic leukemia protein 1) induces transcription of [this gene product] [HTRI, HTRIdb, DoRothEA confidence D; PMID 20028976]
4. Binding partners, no direction known: STX4 [HINT, HPRD, Lit-BM-17; PMID 12832401, 33961781, 10194441, 12773094]

Intercellular roles and location: intracellular, plasma membrane

Target: STXBP3
Identifier: O00186
Protein name: Syntaxin-binding protein 3